Drug: Eftozanermin alfa (USAN/INN)
KEGG drug D11746

[Properties]
- Formula: C7478H11402N2044O2280S44
- Exact mass: 167724.6807
- Mol weight: 167827.81
- Type: Peptide
- Sequence: QRVAAHITGT RGRSNTLSSP NSKNEKALGR KINSWESSRS GHSFLSNLHL RNGELVIHEK GFYYIYSQTY FRFQEEIKEN TKNDKQMVQY IYKYTSYPDP ILLMKSARNS CWSKDAEYGL YSIYQGGIFE LKENDRIFVS VTNEHLIDMD HEASFFGAFL VGGSGSGNGS RVAAHITGTR GRSNTLSSPN SKNEKALGRK INSWESSRSG HSFLSNLHLR NGELVIHEKG FYYIYSQTYF RFQEEIKENT KNDKQMVQYI YKYTSYPDPI LLMKSARNSC WSKDAEYGLY SIYQGGIFEL KENDRIFVSV TNEHLIDMDH EASFFGAFLV GGSGSGNGSR VAAHITGTRG RSNTLSSPNS KNEKALGRKI NSWESSRSGH SFLSNLHLRN GELVIHEKGF YYIYSQTYFR FQEEIKENTK NDKQMVQYIY KYTSYPDPIL LMKSARNSCW SKDAEYGLYS IYQGGIFELK ENDRIFVSVT NEHLIDMDHE ASFFGAFLVG GPGSSSSSSS GSCDKTHTCP PCPAPELLGG PSVFLFPPKP KDTLMISRTP EVTCVVVDVS HEDPEVKFNW YVDGVEVHNA KTKPREEQYS STYRVVSVLT VLHQDWLNGK EYKCKVSNKA LPAPIEKTIS KAKGQPREPQ VYTLPPSREE MTKNQVSLTC LVKGFYPSDI AVEWESNGQP ENNYKTTPPV LDSDGSFFLY SKLTVDKSRW QQGNVFSCSV MHEALHNHYT QKSLSLSPGK (Disulfide bridge:111-280, 513-513', 519-519', 522-522', 554-614, 660-718, 111'-280', 554'-614', 660'-718')

[Efficacy]
- Antineoplastic

[Cross-references]
- CAS: 1820660-69-2
- PubChem: 405226612
